# JNK/c-Jun signaling pathway
Organism: Homo sapiens
Source: CPAD, pathway

Members (3):
- HMOX1, STC1, TLE4